Organism: Homo sapiens
Category: Drug Action

## Compounds and other labels in the diagram
Alverine

Pathway: Alverine Drug Metabolism Action Pathway (PW145481)